lipopolysaccharide, Escherichia coli O111 B4 (part 8 of 12)
Mus musculus, Comparative Toxicogenomics Database, MeSH C440499

- kaempferol inhibits the reaction [lipopolysaccharide, Escherichia coli O111 B4 results in decreased expression of TJP1 protein] (PMID 38823539)
- (+)-JQ1 compound inhibits the reaction [lipopolysaccharide, Escherichia coli O111 B4 results in increased expression of TLR2 mRNA] (PMID 24799421)
- (+)-JQ1 compound inhibits the reaction [lipopolysaccharide, Escherichia coli O111 B4 results in increased expression of TLR2 protein] (PMID 24799421)
- 2,7-dioxo-2,7-dihydro-3H-naphtho(1,2,3-de)quinoline-1-carboxylate inhibits the reaction [[lipopolysaccharide, Escherichia coli O111 B4 co-treated with TNF protein] results in increased expression of TLR4 mRNA] (PMID 30240693)
- 2,7-dioxo-2,7-dihydro-3H-naphtho(1,2,3-de)quinoline-1-carboxylate inhibits the reaction [[lipopolysaccharide, Escherichia coli O111 B4 co-treated with TNF protein] results in increased secretion of TLR4 protein] (PMID 30240693)
- Berberine inhibits the reaction [[lipopolysaccharide, Escherichia coli O111 B4 co-treated with TNF protein] results in increased expression of TLR4 mRNA] (PMID 30240693)
- Berberine inhibits the reaction [[lipopolysaccharide, Escherichia coli O111 B4 co-treated with TNF protein] results in increased secretion of TLR4 protein] (PMID 30240693)
- Chloroquine promotes the reaction [lipopolysaccharide, Escherichia coli O111 B4 affects the localization of TLR4 protein] (PMID 22341560)
- cirsilineol inhibits the reaction [lipopolysaccharide, Escherichia coli O111 B4 results in increased expression of TLR4 protein] (PMID 33949057)
- Curcumin inhibits the reaction [[Ovalbumin co-treated with lipopolysaccharide, Escherichia coli O111 B4] results in increased expression of TLR4 mRNA] (PMID 34998855)
- Curcumin inhibits the reaction [[Ovalbumin co-treated with lipopolysaccharide, Escherichia coli O111 B4] results in increased expression of TLR4 protein] (PMID 34998855)
- [Dexamethasone co-treated with Curcumin] inhibits the reaction [[Ovalbumin co-treated with lipopolysaccharide, Escherichia coli O111 B4] results in increased expression of TLR4 mRNA] (PMID 34998855)
- [Dexamethasone co-treated with Curcumin] inhibits the reaction [[Ovalbumin co-treated with lipopolysaccharide, Escherichia coli O111 B4] results in increased expression of TLR4 protein] (PMID 34998855)
- ethyl 6-(N-(2-chloro-4-fluorophenyl)sulfamoyl)cyclohex-1-ene-1-carboxylate inhibits the reaction [lipopolysaccharide, Escherichia coli O111 B4 results in increased expression of TLR4 protein] (PMID 34516974)
- [Galactosamine co-treated with lipopolysaccharide, Escherichia coli O111 B4] results in increased expression of TLR4 protein (PMID 28125915)
- [Galactose co-treated with lipopolysaccharide, Escherichia coli O111 B4] results in increased expression of TLR4 protein (PMID 23535186)
- harpagide inhibits the reaction [lipopolysaccharide, Escherichia coli O111 B4 results in increased expression of TLR4 protein] (PMID 34516974)
- [(+)-JQ1 compound co-treated with lipopolysaccharide, Escherichia coli O111 B4] results in decreased expression of TLR4 mRNA (PMID 24799421)
- (+)-JQ1 compound inhibits the reaction [lipopolysaccharide, Escherichia coli O111 B4 results in increased expression of TLR4 protein] (PMID 24799421)
- [lipopolysaccharide, Escherichia coli O111 B4 co-treated with TNF protein] results in increased expression of TLR4 mRNA (PMID 30240693)
- [lipopolysaccharide, Escherichia coli O111 B4 co-treated with TNF protein] results in increased secretion of TLR4 protein (PMID 30240693)
- lipopolysaccharide, Escherichia coli O111 B4 inhibits the reaction [bromotriethylstannane results in increased expression of TLR4 mRNA] (PMID 33929904)
- monodansylcadaverine inhibits the reaction [lipopolysaccharide, Escherichia coli O111 B4 affects the localization of TLR4 protein] (PMID 22341560)
- N'-(3,4-dihydroxybenzylidene)-3-hydroxy-2-naphthahydrazide inhibits the reaction [lipopolysaccharide, Escherichia coli O111 B4 affects the localization of TLR4 protein] (PMID 22341560)
- [Ovalbumin co-treated with lipopolysaccharide, Escherichia coli O111 B4] results in increased expression of TLR4 mRNA (PMID 34998855)
- [Ovalbumin co-treated with lipopolysaccharide, Escherichia coli O111 B4] results in increased expression of TLR4 protein (PMID 34998855)
- pipoxolan inhibits the reaction [lipopolysaccharide, Escherichia coli O111 B4 results in increased expression of TLR4 protein] (PMID 32677756)
- Resveratrol inhibits the reaction [lipopolysaccharide, Escherichia coli O111 B4 results in increased expression of TLR4 protein] (PMID 24802390)
- scoparone inhibits the reaction [[Galactose co-treated with lipopolysaccharide, Escherichia coli O111 B4] results in increased expression of TLR4 protein] (PMID 23535186)
- TLR4 results in increased susceptibility to lipopolysaccharide, Escherichia coli O111 B4 (PMID 22558381)
- zingerone inhibits the reaction [lipopolysaccharide, Escherichia coli O111 B4 results in increased expression of TLR4 protein] (PMID 29289488)
- 18alpha-glycyrrhetinic acid inhibits the reaction [lipopolysaccharide, Escherichia coli O111 B4 results in increased secretion of TNF protein] (PMID 21644799)
- 2-(2-amino-3-methoxyphenyl)-4H-1-benzopyran-4-one inhibits the reaction [lipopolysaccharide, Escherichia coli O111 B4 results in increased secretion of TNF protein] (PMID 17868967)
- 2,3,5-trimethyl-6-(12-hydroxy-5,10-dodecadiynyl)-1,4-benzoquinone inhibits the reaction [lipopolysaccharide, Escherichia coli O111 B4 results in increased secretion of TNF protein] (PMID 15060681)
- 2,3,5-trimethyl-6-(12-hydroxy-5,10-dodecadiynyl)-1,4-benzoquinone promotes the reaction [lipopolysaccharide, Escherichia coli O111 B4 results in increased expression of TNF mRNA] (PMID 15060681)
- 2',4'-dihydroxy-6'-methoxy-3',5'-dimethylchalcone inhibits the reaction [lipopolysaccharide, Escherichia coli O111 B4 results in increased secretion of TNF protein] (PMID 31029725)
- 2-(4-morpholinyl)-8-phenyl-4H-1-benzopyran-4-one inhibits the reaction [lipopolysaccharide, Escherichia coli O111 B4 results in increased expression of TNF protein] (PMID 38729284)
- 2-(7-(3,4-dimethoxyphenyl)imidazo(1,2-c)pyrimidin-5-ylamino)nicotinamide inhibits the reaction [lipopolysaccharide, Escherichia coli O111 B4 results in increased expression of TNF mRNA] (PMID 35681471)
- 2-(7-(3,4-dimethoxyphenyl)imidazo(1,2-c)pyrimidin-5-ylamino)nicotinamide inhibits the reaction [lipopolysaccharide, Escherichia coli O111 B4 results in increased expression of TNF protein] (PMID 35681471)
- 2,7-dioxo-2,7-dihydro-3H-naphtho(1,2,3-de)quinoline-1-carboxylate inhibits the reaction [[lipopolysaccharide, Escherichia coli O111 B4 co-treated with TNF protein] results in increased expression of TRAF2 mRNA] (PMID 30240693)
- 2,7-dioxo-2,7-dihydro-3H-naphtho(1,2,3-de)quinoline-1-carboxylate inhibits the reaction [[lipopolysaccharide, Escherichia coli O111 B4 co-treated with TNF protein] results in increased secretion of TRAF2 protein] (PMID 30240693)
- 2'-benzoyloxycinnamaldehyde inhibits the reaction [lipopolysaccharide, Escherichia coli O111 B4 results in increased expression of TNF mRNA] (PMID 20933287)
- 2'-benzoyloxycinnamaldehyde inhibits the reaction [lipopolysaccharide, Escherichia coli O111 B4 results in increased secretion of TNF protein] (PMID 20933287)
- 2-Propanol inhibits the reaction [lipopolysaccharide, Escherichia coli O111 B4 results in increased expression of TNF protein] (PMID 22020770)
- [3,4-di-O-caffeoylquinic acid co-treated with 3,5-dicaffeoylquinic acid co-treated with 4,5-dicaffeoyl quinic acid] inhibits the reaction [lipopolysaccharide, Escherichia coli O111 B4 results in increased expression of TNF mRNA] (PMID 30654100)
- [3,4-di-O-caffeoylquinic acid co-treated with 3,5-dicaffeoylquinic acid co-treated with 4,5-dicaffeoyl quinic acid] inhibits the reaction [lipopolysaccharide, Escherichia coli O111 B4 results in increased expression of TNF protein] (PMID 30654100)
- 5,6,7-trimethoxyflavone inhibits the reaction [lipopolysaccharide, Escherichia coli O111 B4 results in increased expression of TNF mRNA] (PMID 24161485)
- 5,6,7-trimethoxyflavone inhibits the reaction [lipopolysaccharide, Escherichia coli O111 B4 results in increased expression of TNF protein] (PMID 24161485)
- alkannin inhibits the reaction [lipopolysaccharide, Escherichia coli O111 B4 results in increased expression of TNF protein] (PMID 30924981)
- [Aluminum co-treated with Copper] inhibits the reaction [lipopolysaccharide, Escherichia coli O111 B4 results in increased expression of TNF mRNA] (PMID 23690655)
- angelicae sinensis extract inhibits the reaction [lipopolysaccharide, Escherichia coli O111 B4 results in increased secretion of TNF protein] (PMID 16424112)
- Apigenin inhibits the reaction [lipopolysaccharide, Escherichia coli O111 B4 results in increased expression of TNF mRNA] (PMID 15985724)
- Berberine inhibits the reaction [[lipopolysaccharide, Escherichia coli O111 B4 co-treated with TNF protein] results in increased expression of TRAF2 mRNA] (PMID 30240693)
- Berberine inhibits the reaction [[lipopolysaccharide, Escherichia coli O111 B4 co-treated with TNF protein] results in increased secretion of TRAF2 protein] (PMID 30240693)
- bicyclol inhibits the reaction [lipopolysaccharide, Escherichia coli O111 B4 results in increased expression of and results in increased secretion of TNF protein] (PMID 38735591)
- bicyclol inhibits the reaction [lipopolysaccharide, Escherichia coli O111 B4 results in increased expression of TNF mRNA] (PMID 38735591)
- biochanin A inhibits the reaction [lipopolysaccharide, Escherichia coli O111 B4 results in increased expression of TNF protein] (PMID 38764152)
- bisphenol A inhibits the reaction [lipopolysaccharide, Escherichia coli O111 B4 results in increased expression of TNF mRNA] (PMID 12860292)
- bisphenol A inhibits the reaction [lipopolysaccharide, Escherichia coli O111 B4 results in increased expression of TNF protein] (PMID 12860292)
- bromotriethylstannane inhibits the reaction [lipopolysaccharide, Escherichia coli O111 B4 results in increased secretion of TNF protein] (PMID 33929904)
- cariporide inhibits the reaction [lipopolysaccharide, Escherichia coli O111 B4 results in increased secretion of TNF protein] (PMID 24070585)
- cariporide promotes the reaction [Tetrodotoxin inhibits the reaction [lipopolysaccharide, Escherichia coli O111 B4 results in increased secretion of TNF protein]] (PMID 24070585)
- chelerythrine inhibits the reaction [lipopolysaccharide, Escherichia coli O111 B4 results in increased expression of TNF protein] (PMID 15302094)
- Chloroquine inhibits the reaction [lipopolysaccharide, Escherichia coli O111 B4 results in increased secretion of TNF protein] (PMID 22341560)
- [Chlorpromazine co-treated with lipopolysaccharide, Escherichia coli O111 B4] results in increased expression of TNF protein (PMID 23238562)
- Chlorpyrifos affects the reaction [lipopolysaccharide, Escherichia coli O111 B4 results in increased expression of TNF mRNA] (PMID 33900070)
- cinnamaldehyde inhibits the reaction [lipopolysaccharide, Escherichia coli O111 B4 results in increased secretion of TNF protein] (PMID 17868967)
- cirsilineol inhibits the reaction [lipopolysaccharide, Escherichia coli O111 B4 results in increased expression of TNF mRNA] (PMID 33949057)
- cirsilineol inhibits the reaction [lipopolysaccharide, Escherichia coli O111 B4 results in increased expression of TNF protein] (PMID 33949057)
- Cycloheximide inhibits the reaction [lipopolysaccharide, Escherichia coli O111 B4 results in increased secretion of TNF protein] (PMID 22319556)
- Dexamethasone inhibits the reaction [lipopolysaccharide, Escherichia coli O111 B4 results in increased expression of TNF mRNA] (PMID 38729284)
- Dexamethasone inhibits the reaction [lipopolysaccharide, Escherichia coli O111 B4 results in increased expression of TNF protein] (PMID 30924981, 38729284)
- Dextromethorphan inhibits the reaction [[lipopolysaccharide, Escherichia coli O111 B4 co-treated with Galactosamine] results in increased expression of TNF protein] (PMID 30822415)
- Dextromethorphan inhibits the reaction [lipopolysaccharide, Escherichia coli O111 B4 results in increased secretion of TNF protein] (PMID 30822415)
- diallyl disulfide inhibits the reaction [lipopolysaccharide, Escherichia coli O111 B4 results in increased expression of TNF mRNA] (PMID 34896185)
- diallyl disulfide inhibits the reaction [lipopolysaccharide, Escherichia coli O111 B4 results in increased expression of TNF protein] (PMID 34896185)
- Dimethyl Sulfoxide inhibits the reaction [lipopolysaccharide, Escherichia coli O111 B4 results in increased secretion of TNF protein] (PMID 22319556)
- Estradiol inhibits the reaction [lipopolysaccharide, Escherichia coli O111 B4 results in increased expression of TNF protein] (PMID 12860292)
- Ethanol inhibits the reaction [lipopolysaccharide, Escherichia coli O111 B4 results in increased expression of TNF mRNA] (PMID 22319556)
- Ethanol inhibits the reaction [lipopolysaccharide, Escherichia coli O111 B4 results in increased secretion of TNF protein] (PMID 22319556)
- ethyl 6-(N-(2-chloro-4-fluorophenyl)sulfamoyl)cyclohex-1-ene-1-carboxylate inhibits the reaction [lipopolysaccharide, Escherichia coli O111 B4 results in increased expression of TNF protein] (PMID 34516974)
- fasudil inhibits the reaction [lipopolysaccharide, Escherichia coli O111 B4 results in increased expression of TNF protein] (PMID 30924981)
- [Formaldehyde affects the susceptibility to lipopolysaccharide, Escherichia coli O111 B4] which affects the expression of TNF mRNA (PMID 37638564)
- [Formaldehyde affects the susceptibility to lipopolysaccharide, Escherichia coli O111 B4] which affects the expression of TNF protein (PMID 37638564)
- [Formaldehyde affects the susceptibility to lipopolysaccharide, Escherichia coli O111 B4] which affects the secretion of TNF protein (PMID 37638564)
- [forsythiaside co-treated with 2-(4-morpholinyl)-8-phenyl-4H-1-benzopyran-4-one] inhibits the reaction [lipopolysaccharide, Escherichia coli O111 B4 results in increased expression of TNF protein] (PMID 38729284)
- forsythiaside inhibits the reaction [lipopolysaccharide, Escherichia coli O111 B4 results in increased expression of TNF mRNA] (PMID 38729284)
- forsythiaside inhibits the reaction [lipopolysaccharide, Escherichia coli O111 B4 results in increased expression of TNF protein] (PMID 38729284)
- Fulvestrant inhibits the reaction [bisphenol A inhibits the reaction [lipopolysaccharide, Escherichia coli O111 B4 results in increased expression of TNF mRNA]] (PMID 12860292)
- Fulvestrant inhibits the reaction [bisphenol A inhibits the reaction [lipopolysaccharide, Escherichia coli O111 B4 results in increased expression of TNF protein]] (PMID 12860292)
- [Galactosamine co-treated with lipopolysaccharide, Escherichia coli O111 B4] results in increased expression of TNF protein (PMID 28125915)
- [Galactose co-treated with lipopolysaccharide, Escherichia coli O111 B4] results in increased expression of TNF protein (PMID 23535186)
- geldanamycin inhibits the reaction [lipopolysaccharide, Escherichia coli O111 B4 results in increased expression of TNF mRNA] (PMID 12571865)
- Genistein analog inhibits the reaction [lipopolysaccharide, Escherichia coli O111 B4 results in increased expression of TNF protein] (PMID 25447760)
- [Glucose co-treated with lipopolysaccharide, Escherichia coli O111 B4] results in increased secretion of TNF protein (PMID 29753610)
- Glycyrrhetinic Acid inhibits the reaction [[lipopolysaccharide, Escherichia coli O111 B4 co-treated with Galactosamine] results in increased expression of and results in increased secretion of TNF protein] (PMID 28213090)
- Glycyrrhetinic Acid inhibits the reaction [[lipopolysaccharide, Escherichia coli O111 B4 co-treated with Galactosamine] results in increased expression of TNF mRNA] (PMID 28213090)
- Glycyrrhetinic Acid inhibits the reaction [lipopolysaccharide, Escherichia coli O111 B4 results in increased secretion of TNF protein] (PMID 28213090)
- Glycyrrhizic Acid inhibits the reaction [lipopolysaccharide, Escherichia coli O111 B4 results in increased secretion of TNF protein] (PMID 21644799)
- GSK-J4 inhibits the reaction [lipopolysaccharide, Escherichia coli O111 B4 results in increased expression of and results in increased secretion of TNF protein] (PMID 36537648)
- harpagide inhibits the reaction [lipopolysaccharide, Escherichia coli O111 B4 results in increased expression of TNF protein] (PMID 34516974)
- Hydroxamic Acids analog promotes the reaction [Dimethyl Sulfoxide inhibits the reaction [lipopolysaccharide, Escherichia coli O111 B4 results in increased secretion of TNF protein]] (PMID 22319556)
- Ibuprofen promotes the reaction [lipopolysaccharide, Escherichia coli O111 B4 results in increased secretion of TNF protein] (PMID 15060681)
- imoxin inhibits the reaction [lipopolysaccharide, Escherichia coli O111 B4 results in increased expression of TNF mRNA] (PMID 30548229)
- Indomethacin promotes the reaction [lipopolysaccharide, Escherichia coli O111 B4 results in increased secretion of TNF protein] (PMID 15060681)
- isoliquiritigenin inhibits the reaction [lipopolysaccharide, Escherichia coli O111 B4 results in increased expression of TNF mRNA] (PMID 18295200)
- isoliquiritigenin inhibits the reaction [lipopolysaccharide, Escherichia coli O111 B4 results in increased secretion of TNF protein] (PMID 18295200)
- (+)-JQ1 compound affects the reaction [lipopolysaccharide, Escherichia coli O111 B4 affects the expression of TNF mRNA] (PMID 23420887)
- (+)-JQ1 compound inhibits the reaction [lipopolysaccharide, Escherichia coli O111 B4 results in increased expression of TNF mRNA] (PMID 24799421)
- (+)-JQ1 compound inhibits the reaction [lipopolysaccharide, Escherichia coli O111 B4 results in increased expression of TNF protein] (PMID 23420887)
- (+)-JQ1 compound inhibits the reaction [lipopolysaccharide, Escherichia coli O111 B4 results in increased secretion of TNF protein] (PMID 23420887)
- kaempferol inhibits the reaction [lipopolysaccharide, Escherichia coli O111 B4 results in increased expression of TNF mRNA] (PMID 15985724)
- kaempferol inhibits the reaction [lipopolysaccharide, Escherichia coli O111 B4 results in increased expression of TNF protein] (PMID 38823539)
- labdanolic acid methyl ester inhibits the reaction [lipopolysaccharide, Escherichia coli O111 B4 results in increased expression of TNF mRNA] (PMID 22036724)
- labdanolic acid methyl ester inhibits the reaction [lipopolysaccharide, Escherichia coli O111 B4 results in increased expression of TNF protein] (PMID 22036724)
- Lidocaine inhibits the reaction [lipopolysaccharide, Escherichia coli O111 B4 results in increased expression of TNF mRNA] (PMID 32471037)
- Lidocaine inhibits the reaction [lipopolysaccharide, Escherichia coli O111 B4 results in increased expression of TNF protein] (PMID 32471037)
- [lipopolysaccharide, Escherichia coli O111 B4 co-treated with Adenosine Triphosphate] results in increased secretion of TNF protein (PMID 36577999)
- [lipopolysaccharide, Escherichia coli O111 B4 co-treated with Galactosamine] results in increased expression of and results in increased secretion of TNF protein (PMID 28213090)
- [lipopolysaccharide, Escherichia coli O111 B4 co-treated with Galactosamine] results in increased expression of TNF mRNA (PMID 28213090)
- [lipopolysaccharide, Escherichia coli O111 B4 co-treated with Galactosamine] results in increased expression of TNF protein (PMID 30822415)
- [lipopolysaccharide, Escherichia coli O111 B4 co-treated with Okadaic Acid co-treated with Fingolimod Hydrochloride] results in increased expression of and results in increased secretion of TNF protein (PMID 33069748)
- [lipopolysaccharide, Escherichia coli O111 B4 co-treated with Okadaic Acid] results in increased expression of and results in increased secretion of TNF protein (PMID 33069748)
- [lipopolysaccharide, Escherichia coli O111 B4 co-treated with roridin A] affects the expression of TNF mRNA (PMID 17483119)
- [lipopolysaccharide, Escherichia coli O111 B4 co-treated with TNF protein] results in increased expression of TRAF2 mRNA (PMID 30240693)
- [lipopolysaccharide, Escherichia coli O111 B4 co-treated with TNF protein] results in increased secretion of TRAF2 protein (PMID 30240693)
- lipopolysaccharide, Escherichia coli O111 B4 promotes the reaction [Cadmium Chloride results in increased expression of TNF mRNA] (PMID 7536360)
- lipopolysaccharide, Escherichia coli O111 B4 promotes the reaction [Cadmium Chloride results in increased secretion of TNF protein] (PMID 7536360)
- lipopolysaccharide, Escherichia coli O111 B4 results in increased expression of and results in increased secretion of TNF protein (PMID 28606428, 32471037, 33069748)
- manganese chloride promotes the reaction [lipopolysaccharide, Escherichia coli O111 B4 results in increased expression of TNF mRNA] (PMID 21963524)
- manganese chloride promotes the reaction [lipopolysaccharide, Escherichia coli O111 B4 results in increased expression of TNF protein] (PMID 21963524)
- mangiferin analog inhibits the reaction [lipopolysaccharide, Escherichia coli O111 B4 results in increased secretion of TNF protein] (PMID 27474068)
- methyl palmitate inhibits the reaction [lipopolysaccharide, Escherichia coli O111 B4 results in increased secretion of TNF protein] (PMID 21575650)
- neosaxitoxin inhibits the reaction [lipopolysaccharide, Escherichia coli O111 B4 results in increased expression of TNF mRNA] (PMID 32471037)
- neosaxitoxin inhibits the reaction [lipopolysaccharide, Escherichia coli O111 B4 results in increased expression of TNF protein] (PMID 32471037)
- nilotinib inhibits the reaction [[Galactosamine co-treated with lipopolysaccharide, Escherichia coli O111 B4] results in increased expression of TNF protein] (PMID 28125915)
- nuciferine inhibits the reaction [lipopolysaccharide, Escherichia coli O111 B4 results in increased expression of TNF mRNA] (PMID 36577154)
- nuciferine inhibits the reaction [lipopolysaccharide, Escherichia coli O111 B4 results in increased secretion of TNF protein] (PMID 36577154)
- Pentoxifylline inhibits the reaction [lipopolysaccharide, Escherichia coli O111 B4 results in increased expression of TNF mRNA] (PMID 15060681)
- Pentoxifylline inhibits the reaction [lipopolysaccharide, Escherichia coli O111 B4 results in increased secretion of TNF protein] (PMID 15060681, 21767162)
- phenethyl isothiocyanate inhibits the reaction [lipopolysaccharide, Escherichia coli O111 B4 results in increased expression of TNF mRNA] (PMID 25387343)
- phenethyl isothiocyanate inhibits the reaction [lipopolysaccharide, Escherichia coli O111 B4 results in increased secretion of TNF protein] (PMID 25387343)
- phenylhydrazine analog inhibits the reaction [lipopolysaccharide, Escherichia coli O111 B4 results in increased secretion of TNF protein] (PMID 26549477)
- p-hydroxycinnamaldehyde inhibits the reaction [lipopolysaccharide, Escherichia coli O111 B4 results in increased expression of TNF mRNA] (PMID 20933287)
- p-hydroxycinnamaldehyde inhibits the reaction [lipopolysaccharide, Escherichia coli O111 B4 results in increased secretion of TNF protein] (PMID 20933287)
- pipoxolan inhibits the reaction [lipopolysaccharide, Escherichia coli O111 B4 results in increased secretion of TNF protein] (PMID 32677756)
- Plant Extracts inhibits the reaction [lipopolysaccharide, Escherichia coli O111 B4 results in increased expression of TNF mRNA] (PMID 21537903, 27546299, 31029725)
- Plant Extracts inhibits the reaction [lipopolysaccharide, Escherichia coli O111 B4 results in increased expression of TNF protein] (PMID 21537903)
- Plant Extracts inhibits the reaction [lipopolysaccharide, Escherichia coli O111 B4 results in increased secretion of TNF protein] (PMID 21600571, 27546299, 31029725)
- Plant Preparations inhibits the reaction [lipopolysaccharide, Escherichia coli O111 B4 results in increased expression of TNF mRNA] (PMID 24675710)
- Plant Preparations inhibits the reaction [lipopolysaccharide, Escherichia coli O111 B4 results in increased expression of TNF protein] (PMID 24675710)
- prunetin inhibits the reaction [lipopolysaccharide, Escherichia coli O111 B4 results in increased expression of TNF mRNA] (PMID 23597450)
- prunetin inhibits the reaction [lipopolysaccharide, Escherichia coli O111 B4 results in increased expression of TNF protein] (PMID 23597450)
- Quercetin inhibits the reaction [lipopolysaccharide, Escherichia coli O111 B4 results in increased expression of TNF mRNA] (PMID 19265175)
- Quercetin inhibits the reaction [lipopolysaccharide, Escherichia coli O111 B4 results in increased expression of TNF protein] (PMID 23353651)
- Quercetin inhibits the reaction [lipopolysaccharide, Escherichia coli O111 B4 results in increased secretion of TNF protein] (PMID 19265175)
- Resveratrol inhibits the reaction [lipopolysaccharide, Escherichia coli O111 B4 results in increased expression of TNF mRNA] (PMID 15985724)
- Resveratrol inhibits the reaction [lipopolysaccharide, Escherichia coli O111 B4 results in increased expression of TNF protein] (PMID 24802390)
- SB 203580 inhibits the reaction [lipopolysaccharide, Escherichia coli O111 B4 results in increased expression of TNF mRNA] (PMID 23690655)
- scoparone inhibits the reaction [[Galactose co-treated with lipopolysaccharide, Escherichia coli O111 B4] results in increased expression of TNF protein] (PMID 23535186)
- Silymarin inhibits the reaction [[Glucose co-treated with lipopolysaccharide, Escherichia coli O111 B4] results in increased secretion of TNF protein] (PMID 29753610)
- SYP-5 compound affects the reaction [[Formaldehyde affects the susceptibility to lipopolysaccharide, Escherichia coli O111 B4] which affects the secretion of TNF protein] (PMID 37638564)
- Tetrodotoxin inhibits the reaction [lipopolysaccharide, Escherichia coli O111 B4 results in increased secretion of TNF protein] (PMID 24070585)
- Tetrodotoxin promotes the reaction [cariporide inhibits the reaction [lipopolysaccharide, Escherichia coli O111 B4 results in increased secretion of TNF protein]] (PMID 24070585)
- tin protoporphyrin IX inhibits the reaction [manganese chloride promotes the reaction [lipopolysaccharide, Escherichia coli O111 B4 results in increased expression of TNF mRNA]] (PMID 21963524)
- tin protoporphyrin IX inhibits the reaction [manganese chloride promotes the reaction [lipopolysaccharide, Escherichia coli O111 B4 results in increased expression of TNF protein]] (PMID 21963524)
- tin protoporphyrin IX inhibits the reaction [Plant Extracts inhibits the reaction [lipopolysaccharide, Escherichia coli O111 B4 results in increased secretion of TNF protein]] (PMID 31029725)
- TOLLIP protein affects the reaction [Quercetin inhibits the reaction [lipopolysaccharide, Escherichia coli O111 B4 results in increased expression of TNF protein]] (PMID 23353651)
- triclocarban inhibits the reaction [lipopolysaccharide, Escherichia coli O111 B4 results in increased secretion of TNF protein] (PMID 21741984)
- trimethyltin hydroxide inhibits the reaction [lipopolysaccharide, Escherichia coli O111 B4 results in increased secretion of TNF protein] (PMID 33929904)
- triphenyltin hydroxide promotes the reaction [lipopolysaccharide, Escherichia coli O111 B4 results in increased secretion of TNF protein] (PMID 33929904)
- Verteporfin inhibits the reaction [lipopolysaccharide, Escherichia coli O111 B4 results in increased expression of TNF mRNA] (PMID 31812773)
- Verteporfin inhibits the reaction [lipopolysaccharide, Escherichia coli O111 B4 results in increased expression of TNF protein] (PMID 31812773)
- vinpocetine inhibits the reaction [lipopolysaccharide, Escherichia coli O111 B4 results in increased expression of TNF protein] (PMID 25980587)
- wogonin inhibits the reaction [lipopolysaccharide, Escherichia coli O111 B4 results in increased expression of TNF protein] (PMID 26213241)
- zerumbone inhibits the reaction [lipopolysaccharide, Escherichia coli O111 B4 results in increased expression of TNF protein] (PMID 28442377)
- zinc protoporphyrin inhibits the reaction [manganese chloride promotes the reaction [lipopolysaccharide, Escherichia coli O111 B4 results in increased expression of TNF protein]] (PMID 21963524)
- zingerone inhibits the reaction [lipopolysaccharide, Escherichia coli O111 B4 results in increased expression of TNF protein] (PMID 29289488)
- [bromotriethylstannane co-treated with lipopolysaccharide, Escherichia coli O111 B4] results in increased expression of TNFAIP3 mRNA (PMID 33929904)
- Chloroquine inhibits the reaction [lipopolysaccharide, Escherichia coli O111 B4 results in increased secretion of TNFRSF1A protein] (PMID 22341560)
- monodansylcadaverine inhibits the reaction [lipopolysaccharide, Escherichia coli O111 B4 results in increased secretion of TNFRSF1A protein] (PMID 22341560)
- N'-(3,4-dihydroxybenzylidene)-3-hydroxy-2-naphthahydrazide inhibits the reaction [lipopolysaccharide, Escherichia coli O111 B4 results in increased secretion of TNFRSF1A protein] (PMID 22341560)
